pyruvate to cytochrome bd oxidase electron transfer

Organisms with evidence: Escherichia coli str. K-12 substr. MG1655, Escherichia coli K-12
Source: MetaCyc

Steps:
1. pyruvate + H2O + a ubiquinone [out] => CO2 + an ubiquinol [out] + acetate (EC 1.2.5.1; RXN-11496)
   enzyme: pyruvate oxidase [Escherichia coli], encoded by poxB (b0871); cofactors: FAD, thiamine diphosphate, Mg2+; activated by diacetyl (allosteric), palmitate (allosteric), a phospholipid (allosteric), a long-chain fatty acid (allosteric); inhibited by N-ethylmaleimide (irreversible), phosphonoacetaldehyde (competitive), methyl-acetylphosphonate (competitive), diphosphate (competitive), methylmethanethiosulfonate (irreversible), phenylglyoxal (irreversible); located in inner membrane (sensu Gram-negative Bacteria), cytosol
2. 2 ubiquinol + oxygen + 4 H+ => 2 ubiquinone + 4 H+ [out] + 2 H2O (EC 7.1.1.7; RXN0-5266)
   enzyme: cytochrome bd-II terminal oxidase [Escherichia coli], encoded by appC (b0978) + appB (b0979)
   enzyme: cytochrome bd-I ubiquinol oxidase [Escherichia coli], encoded by cydA (b0733) + cydB (b0734) + cydX (b4515); cofactors: heme d, protoheme; activated by a phospholipid; inhibited by nitric oxide (competitive), potassium cyanide, a gramicidin, piericidin A, hydroxylamine, microcin J25, hydroxyquinoline N oxide, azide; located in inner membrane (sensu Gram-negative Bacteria)

Genes (6): poxB, appC, appB, cydA, cydB, cydX

Identifier: PWY-7545
Synonyms: pyruvate oxidation pathway; pyruvic acid to cytochrome bd oxidase electron transfer
Pathway class: Aerobic Respiration; Electron Transfer Chains
Expected taxonomic range: Bacteria; Archaea
